Gibberellin signaling

Organism: Oryza sativa
Source: Plant Reactome R-OSA-5679411; GO: gibberellin mediated signaling pathway (GO:0010476)

Part of: Hormone signaling, transport, and metabolism

Gibberellic acid (GA) controls a variety of biological processes in plants, including growth and development. The bioactive gibbrellins bind to the GA receptor GID1 enabling latter to interact with DELLa (SLR1 in rice) protein. In the absence of bioactive GA, DELLA act as a repressor of transcription factors such as of PIF (Phytochrome interacting factor proteins), JAZ (which regulates Jasmonic acid mediated transcription), BZR (which regulates Brassinosteroid induced regulation of transcription). It also transactivates others such as IDD (Intermediate domain) family of proteins. In the presence of bioactive gibberrelins GID1-GA-DELLA/SLR1 complex binds to the Fbox protein GID 2 leading to ubuiquitination of DELLA resulting in proteosomal degradation of the latter.
References, PMID: 25511432, 24821766, 25035403, 18337155, 23444347, 25061896, 22429711, 25656233

Steps (the source gives no order; links and order are inferred where one step's product is used by another):

Step 1. GID1 binds GA4
Bioactive Gibberellin binds to the receptor GID1
GA4 + GID1 (LOC_Os05g33730) -> GA-GID1 complex
Takes place in: cytosol
Where:
  GA4 = gibberellin A4
  GA-GID1 complex = complex of GA4, GID1 (LOC_Os05g33730)
Next: step 2

Step 2. Transport of GA-GID1 complex to nucleus
GID1 bound to GA is transported to the nucleus
GA-GID1 complex [cytosol] -> GA-GID1 complex [nucleoplasm]
Next: step 3

Step 3. GA-GID1 complex binds SLR1/DELLA like
GID1 bound to GA complexes with DELLA/SLR
GA-GID1 complex + SLR1 -> GID1-GA-DELLA complex
Takes place in: nucleoplasm
Where:
  GID1-GA-DELLA complex = complex of GA-GID1 complex, SLR1
Next: step 4

Step 4. GID1-GA-DELLA binds GID2
GID1-GA-DELLA/SLR1 binds with GID2 Fbox protein leading to degradation of DELLA/SLR1
GID1-GA-DELLA complex + GID 2 (LOC_Os02g36974) (GID2) -> GID1-GA-DELLA/SLR1/ GID2
Takes place in: nucleoplasm
Where:
  GID1-GA-DELLA/SLR1/ GID2 = complex of GID1-GA-DELLA complex, GID 2 (LOC_Os02g36974) (GID2)
Next: step 5

Step 5. GID1-GA-DELLA/SLR1/GID2 polyubiquitination and degradation
GID1-GA-DELLA/SLR1/ GID2 [nucleoplasm] -> polyubquitination and proteosomal degradation of DELLA/SLR1

Step 6. IDD-like-regulated transcription
DELLA/SLR1 in the absence of GA transactivate IDD induced transcription
IDD like -> IDD induced transcription
Takes place in: nucleoplasm
Positive regulators: SLR1
Where:
  IDD like = any of IDD like (LOC_Os01g09850), IDD like (LOC_Os01g14010) (Os01g0242200), IDD like (LOC_Os01g39110), IDD like (LOC_Os04g47860), IDD like (LOC_Os08g36390) (Os08g0467100), IDD like (LOC_Os08g44050) (Os08g0554400), IDD like (LOC_Os09g38340) (LOC9272621)

Step 7. JAZ induced repression of Jasmonic acid responsive transcription
DELLA/SLR1 in the absence of bioactive GA represses JAZ to release Jasmonic acid induced transcrption repression by JAZ
JAZ1 like [nucleoplasm] -> JAZ induced repression of Jasmonic acid responsive transcription
Negative regulators: SLR1 [nucleoplasm]
Where:
  JAZ1 like = any of JAZ1 like (LOC_Os03g28940) (TIFY10A), JAZ1 like (LOC_Os07g42370) (TIFY10B), JAZ1 like (LOC_Os09g26780) (TIFY10C)

Step 8. PIF-like-regulated transcription
DELLA/SLR1 in the abscence of GA interacts and repress Phytochrome activated transcription factors (PIF like)
PIF like -> PIF regulated transcription
Takes place in: nucleoplasm
Negative regulators: SLR1
Where:
  PIF like = any of PIF like (LOC_Os03g56950) (PIL13), PIF like (LOC_Os07g05010) (Os07g0143200), PIF like (LOC_Os12g41650) (Os12g0610200)

Step 9. BZR/BES-regulated transcription
DELLA/SLR 1 represses BZR induced transcription
BZR/BES -> BZR regulated transcription
Takes place in: nucleoplasm
Negative regulators: SLR1
Where:
  BZR/BES = any of BES like (LOC_Os07g39220) (BZR1), BZR1 (LOC_Os01g10610) (BZR2), BZR1 (LOC_Os02g13900) (BZR4)

Participating genes (19): BZR1, BZR2, BZR4, GID1, GID2, LOC9272621, LOC_Os01g09850, LOC_Os01g39110, LOC_Os04g47860, Os01g0242200, Os07g0143200, Os08g0467100, Os08g0554400, Os12g0610200, PIL13, SLR1, TIFY10A, TIFY10B, TIFY10C